alcaligin biosynthesis

Organisms with evidence: Achromobacter xylosoxidans, Bordetella bronchiseptica, Bordetella parapertussis, Bordetella pertussis
Source: MetaCyc
The source copy stores no step order; order and directions below are inferred from shared metabolites.

Identifier: PWY-6379
Pathway class: Siderophore and Metallophore Biosynthesis
Expected taxonomic range: Alcaligenaceae
References: PMID 9473040, 15719346, 8566764, 9266668, 8759851, 7860593, 9473041, 12196166

Summary:
General Background

Iron is an essential trace element. In the presence of oxygen, ferrous iron is oxidized to ferric iron which forms insoluble compounds, and is thus not available to organisms. As a result, the level of physiologically available iron can drop to far below 1 μM, and become growth-limiting for bacteria. To survive, many bacteria evolved specialized transport systems called siderophores, which can complex and retract ferric iron ions. The siderophores are low molecular mass compounds, and have been generally divided into three main types: catecholate-, hydroxamate-, and carboxylate-siderophores.

The siderophores, which have a very high and specific affinity for Fe3+, are excreted out of the cell and bind the metal extracellularly. The siderophore-metal complex is transported back into the cell through specific binding proteins present in the bacterial membrane. In Gram-negative bacteria, the binding protein transports the ferric-siderophore into the periplasm, where a second transporter transports it into the cytosol [PMID 12196166].

About This Pathway

Alcaligin is a dihydroxamate siderophore that was originally identifed in the marine bacterium Achromobacter xylosoxidans (then known as Alcaligenes denitrificans) [Nishio88]. Alcaligin was subsequently identified as the siderophore of the important pathogens Bordetella pertussis and Bordetella bronchiseptica, previously known as bordetellin [PMID 7860593].

The alcA gene, which encodes the first enzyme in the pathway, was the first to be identified, by complementation of a Bordetella bronchiseptica transposon mutant defective in alcaligin biosynthesis [PMID 8566764]. The gene was found to be homologous to the Escherichia coli iucD gene, which is involved in aerobactin biosynthesis. Two additional genes, alcB and alcC, were discovered next to alcA [PMID 9266668]. These genes were homologous to the aerobactin biosynthetic genes iucB and iucC, respectively. The three genes form an operon whose transcription is regulated by iron [PMID 9266668]. An identical operon was found in the genome of the related Bordetella pertussis [PMID 8759851]. Subsequent work revealed three additional genes in the operon. Two tightly linked open reading frames, alcD and alcE, follow alcC, and a third gene, alcR, which encodes a transcriptional regulator, ends the operon [PMID 9473041, 9473040].

The roles of alkD and alcE are not well understood, but a recent review proposed that alcE, which shows significant similarity to Rieske dioxygenases such as naphthalene dioxygenase, may catalyze the hydroxylation of N-hydroxy-N-succinyl-putrescine, yielding 3-[4-amino-3-hydroxybutyl]-hydroxy-carbamoyl-propanoate [PMID 15719346].

Reaction steps:
1. putrescine + oxygen + NADPH => N-hydroxyputrescine + H2O + NADP+ (EC 1.14.13.M63; RXN-11006)
   enzyme: putrescine N-hydroxylase [Bordetella bronchiseptica], encoded by alcA (BB3893)
   enzyme: putrescine N-hydroxylase [Shewanella sp. MR-7], encoded by pubA (Q0HWI7)
   enzyme: putrescine N-hydroxylase [Shewanella oneidensis], encoded by pubA (SO_3030); cofactors: FAD
2. N-hydroxyputrescine + succinyl-CoA => N-hydroxy-N-succinyl-putrescine + coenzyme A (EC 2.3.1.-; RXN-11007)
   enzyme: hydroxyputrescine acyl transferase [Shewanella sp. MR-7], encoded by pubB (Q0HWI8)
   enzyme: hydroxyputrescine acyl transferase [Bordetella bronchiseptica], encoded by alcB (P94254)
3. H+ + N-hydroxy-N-succinyl-putrescine + NADPH + oxygen => 3-[4-amino-3-hydroxybutyl]-hydroxy-carbamoyl-propanoate + NADP+ + H2O (RXN-11010)
   enzyme: hydroxy-succinyl-putrescine hydroxylase [Bordetella bronchiseptica], encoded by alcE (O52833)
4. 2 3-[4-amino-3-hydroxybutyl]-hydroxy-carbamoyl-propanoate + ATP => H+ + pre-alcaligin + AMP + diphosphate (EC 6.3.2.-; RXN-11011)
   enzyme: pre-alcaligin synthetase [Bordetella bronchiseptica], encoded by alcC (P94255)
5. pre-alcaligin + ATP => H+ + alcaligin + AMP + diphosphate (RXN-11012)
   enzyme: pre-alcaligin cyclase [Bordetella bronchiseptica], encoded by alcC (P94255)

Genes (6): alcA, pubA, pubB, alcB, alcE, alcC
